iCN718: Fatty acid biosynthesis         (dodecanoic acid; c12:0)
Organism: Acinetobacter baumannii AYE
1 reaction and 8 genes.

1. DODECACP
   Acetyl-ACP + 5 Malonyl-[acyl-carrier protein] + 10 NADPH => 5 Acyl carrier protein + 5 CO2 + Dodecanoyl-[acp] + 10 NADP+  (cytosol)
   Genes: ABAYE_RS07935 or ABAYE_RS08850 or ABAYE_RS11380 or (ABAYE_RS14915 and ABAYE_RS16180 and ABAYE_RS14690 and ABAYE_RS12850 and ABAYE_RS08270)